glycosaminoglycan-protein linkage region biosynthesis

Organisms with evidence: Homo sapiens
Source: MetaCyc
The source copy stores no step order; order and directions below are inferred from shared metabolites.

Steps:
1. UDP-α-D-xylose + a [protein]-L-serine => a 3-O-(β-D-xylosyl)-L-seryl-[protein] + UDP + H+ (EC 2.4.2.26; 2.4.2.26-RXN)
   enzyme: protein xylosyltransferase [Homo sapiens], encoded by XYLT1 (Q86Y38); inhibited by heparin (noncompetitive); located in endoplasmic reticulum membrane
   enzyme: protein xylosyltransferase [Homo sapiens], encoded by XYLT2 (UNQ3058/PRO9878)
2. UDP-α-D-galactose + a 3-O-(β-D-xylosyl)-L-seryl-[protein] => a 3-O-[β-D-galactosyl-(1→4)-β-D-xylosyl]-L-seryl-[protein] + H+ + UDP (EC 2.4.1.133; 2.4.1.133-RXN)
   enzyme: UDP-galactose:β-xylose β-1,4-galactosyltransferase [Homo sapiens], encoded by B4GALT7 (UNQ748/PRO1478); cofactors: Mn2+; located in Golgi membrane
3. UDP-α-D-galactose + a 3-O-[β-D-galactosyl-(1→4)-β-D-xylosyl]-L-seryl-[protein] => a 3-O-[β-D-galactosyl-(1→3)-β-D-galactosyl-(1→4)-β-D-xylosyl]-L-seryl-[protein] + UDP + H+ (EC 2.4.1.134; 2.4.1.134-RXN)
   enzyme: galactosylxylosylprotein 3-β-galactosyltransferase [Homo sapiens], encoded by B3GALT6 (Q96L58); cofactors: Mn2+; located in Golgi membrane
4. UDP-α-D-glucuronate + a 3-O-[β-D-galactosyl-(1→3)-β-D-galactosyl-(1→4)-β-D-xylosyl]-L-seryl-[protein] => UDP + a 3-O-[β-D-GlcA-(1→3)-β-D-Gal-(1→3)-β-D-Gal-(1→4)-β-D-Xyl]-L-seryl-[protein] + H+ (EC 2.4.1.135; 2.4.1.135-RXN)
   enzyme: galactosylgalactosylxylosylprotein 3-β-glucuronosyltransferase [Homo sapiens], encoded by B3GAT1 (Q9P2W7), B3GAT2 (Q9NPZ5), B3GAT3 (O94766)

Genes (7): XYLT1, XYLT2, B4GALT7, B3GALT6, B3GAT1, B3GAT2, B3GAT3

Identifier: PWY-6557
Synonyms: heparan sulfate biosynthesis (early stages); chondroitin sulfate biosynthesis (early stages); GAG-protein linkage region biosynthesis
Pathway class: Glycosaminoglycan Biosynthesis; Protein Glycosylation
Part of: superpathway of heparan sulfate biosynthesis; superpathway of chondroitin sulfate biosynthesis; superpathway of dermatan sulfate biosynthesis
Expected taxonomic range: Metazoa
